DUMP biosynthesis in Helicobacter acinonychis (strain Sheeba)

Class: Pyrimidine metabolism

Sub-pathway: dUMP from dCTP (dUTP route)
Step 1 of 2: dCTP deaminase, gene dcd (Hac_0495), UniProt Q17YF5, EC 3.5.4.13
  dCTP + H2O + H(+) = dUTP + NH4(+) [RHEA:22680]
  Evidence for the pathway: by sequence model
Step 2 of 2: Deoxyuridine 5'-triphosphate nucleotidohydrolase, gene dut (Hac_1228), UniProt Q17WJ4, EC 3.6.1.23
  dUTP + H2O = dUMP + diphosphate + H(+) [RHEA:10248]
  Cofactors: Mg(2+)
  Function: This enzyme is involved in nucleotide metabolism: it produces dUMP, the immediate precursor of thymidine nucleotides and it decreases the intracellular concentration of dUTP so that uracil cannot be incorporated into DNA.
  Evidence for the pathway: by sequence model
